L-glutamate 5-semialdehyde = (S)-1-pyrroline-5-carboxylate + H2O + H(+)
Rhea reaction RHEA:28234

Participants:
- L-glutamate 5-semialdehyde [L-glutamic 5-semialdehyde zwitterion]: CHEBI:58066; formula C5H9NO3, charge 0; SMILES [NH3+][C@@H](CCC=O)C(=O)[O-]
- (S)-1-pyrroline-5-carboxylate: CHEBI:17388; formula C5H6NO2, charge -1; SMILES O=C([O-])[C@@H]1CCC=N1
- H2O [water]: CHEBI:15377; formula H2O, charge 0; SMILES O
- H(+) [hydron]: CHEBI:15378; formula H, charge 1; SMILES [H+]
Reaction SMILES (left to right): [H]C(=O)CC[C@H]([NH3+])C(=O)[O-]>>[H][C@@]1(C(=O)[O-])CCC=N1.[H]O[H].[H+]
Status: approved, chemically balanced.
Cross-references: Reactome R-HSA-70655.4; Reactome R-HSA-70667.5; KEGG R03314; EcoCyc SPONTPRO-RXN; MetaCyc SPONTPRO-RXN
Comment: This reaction can occur spontaneously. RHEA:28234 part of RHEA:16417

Literature: PMID:23928095
